Relations between molecules in a Homo sapiens pathway from HumanCyc (part 1 of 2).
Pathway Commons derived these pairs by rule from the database's reactions. Any PMIDs belong to those reactions, and may not test the pair.

A4GALT catalyses a step that precedes the step catalysed by B3GALNT1 [PMID 9582303, 10747952, 10748143, 10993897, 11896312, 12023287 and 1 more].
B3GALNT1 catalyses a step that precedes the step catalysed by B3GALT5 [PMID 10837462, 10993897, 12023287]; GBGT1 [PMID 10506200, 10993897, 12023287, 23255552].
B3GALT1 catalyses a step that precedes the step catalysed by FUT2 [PMID 804484, 6588382, 7876235, 7912436, 9219535, 9299444 and 3 more]; ST3GAL5 [PMID 3064817, 9582303].
B3GALT4 catalyses a step that precedes the step catalysed by ST3GAL2 [PMID 8920913, 9312075, 9582303, 12222957, 12815231, 21519903 and 2 more]; ST3GAL3 [PMID 1606358, 8333853, 8920913, 9582303, 10212226, 12222957 and 4 more].
B3GALT5 catalyses a step that precedes the step catalysed by FUT1 [PMID 10837462, 18685093]; FUT2 [PMID 804484, 3349045, 6588382, 7876235, 7912436, 9219535 and 7 more]; ST3GAL2 [PMID 10837462, 12716912]; ST3GAL5 [PMID 3064817, 3349045].
B3GNT2 catalyses a step that precedes the step catalysed by B4GALT1 [PMID 1903938, 3094506, 3144273, 9405390, 9405606, 9435216 and 9 more]; B4GALT2 [PMID 9405390, 9892646]; B4GALT4 [PMID 9792633, 9892646, 35508452].
B3GNT5 catalyses a step that precedes the step catalysed by B3GALT1 [PMID 9582303, 11283017]; B3GALT5 [PMID 3349045, 11283017]; B4GALT1 [PMID 9857011, 11283017]; B4GALT3 [PMID 9405390, 11283017]; B4GALT4 [PMID 9792633, 11283017].
B4GALNT1 catalyses a step that precedes the step catalysed by B3GALT4 [PMID 1601877, 1606358, 7961890, 9312075, 21519903]; ST8SIA1 [PMID 1601877, 7937974].
B4GALT1 catalyses a step that precedes the step catalysed by B3GNT2 [PMID 1903938, 3094506, 3144273, 9405390, 9405606, 9435216 and 11 more]; ST3GAL4 [PMID 7901202, 9857011, 12763019]; ST3GAL6 [PMID 9857011, 10206952]; ST6GAL1 [PMID 4723915, 8027041, 9597550, 9857011, 12763019]; ST8SIA2 [PMID 9857011, 12763019]; ST8SIA3 [PMID 9857011].
B4GALT2 catalyses a step that precedes the step catalysed by B3GNT2 [PMID 9405390, 9892646, 35508452]; ST3GAL6 [PMID 9405390, 10206952].
B4GALT3 catalyses a step that precedes the step catalysed by B3GNT2 [PMID 9405390, 9892646]; ST3GAL4 [PMID 7901202, 9405390]; ST3GAL6 [PMID 9405390, 10206952]; ST6GAL1 [PMID 4723915, 9405390]; ST8SIA2, ST8SIA3 [PMID 9405390].
B4GALT4 catalyses a step that precedes the step catalysed by B3GNT2 [PMID 9792633, 9892646]; ST3GAL4 [PMID 7901202, 9792633]; ST3GAL6 [PMID 9792633, 10206952]; ST6GAL1 [PMID 9792633, 35508452]; ST8SIA2, ST8SIA3 [PMID 9792633].
B4GALT6 catalyses a step that precedes the step catalysed by A4GALT [PMID 10320813, 10747952, 10748143, 11896312, 12888565, 23882130 and 2 more]; B3GNT5 [PMID 10320813, 11283017, 20547865, 23882130, 24498430, 33673027]; B4GALNT1 [PMID 7961890, 10320813]; ST3GAL5 [PMID 9822625, 10320813]; ST6GAL1 [PMID 849932, 4723915, 10320813].
ST3GAL2 catalyses a step that precedes the step catalysed by ST8SIA1 [PMID 8706663, 8920913, 9199191, 9266697].
ST3GAL3 catalyses a step that precedes the step catalysed by ST8SIA1 [PMID 1606358, 8706663, 22735313].
ST3GAL5 catalyses a step that precedes the step catalysed by B4GALNT1 [PMID 1601877, 9822625]; ST6GAL1 [PMID 3064817]; ST8SIA1 [PMID 7937974, 8058740, 8195250, 9199191, 9822625].
ST8SIA1 catalyses a step that precedes the step catalysed by B3GALT4 [PMID 7937974, 21519903]; B4GALNT1 [PMID 1601877, 1606358, 7937974, 8058740, 8195250, 8631981].
UGCG catalyses a step that precedes the step catalysed by B4GALT6 [PMID 8643456, 10320813, 14662772, 15799713, 23290777, 23882130 and 2 more].
GQ1c is consumed under control of ST8SIA1 [PMID 1606358].
a ganglioside GA1 is consumed under control of ST3GAL2 [PMID 8920913].
N-acetyl-beta-D-galactosaminyl-(1->4)-[N-acetyl-alpha-neuraminosyl-(2->8)-N-acetyl-alpha-neuraminosyl-(2->8)-N-acetyl-alpha-neuraminosyl-(2->3)]-beta-D-galactosyl-(1->4)-beta-D-glucosyl-(1<->1')-ceramide(3-) is consumed under control of B3GALT4 [PMID 1606358].
alpha-N-acetylneuraminyl-(2->3)-beta-D-galactosyl-(1->4)-beta-D-glucosyl-(1<->1')-ceramide is consumed under control of B4GALNT1 [PMID 1601877]; ST8SIA1 [PMID 7937974, 8058740, 8195250].
N-acetyl-beta-D-glucosaminyl-(1->3)-beta-D-galactosyl-(1->4)-N-acetyl-beta-D-glucosaminyl-(1->3)-beta-D-galactosyl-(1->4)-beta-D-glucosylceramide is consumed under control of B4GALT1 [PMID 9857011]; B4GALT2 [PMID 9405390]; B4GALT4 [PMID 9792633].
beta-D-Gal-(1->3)-beta-D-GlcNAc-(1->3)-beta-D-Gal-(1->4)-beta-D-Glc-(1<->1')-Cer is consumed under control of FUT2 [PMID 804484]; ST3GAL5 [PMID 3064817].
beta-D-galactosyl-(1->4)-beta-D-glucosyl-(1<->1)-N-acylsphingosine is consumed under control of A4GALT [PMID 10747952, 10748143, 11896312, 12888565]; B3GNT5 [PMID 11283017, 20547865]; B4GALNT1 [PMID 1601877, 7890749, 7961890, 11018043, 23746551, 29802621]; ST3GAL5 [PMID 9822625, 10764824, 11030748, 16934889, 23290777, 34917767 and 1 more]; ST6GAL1 [PMID 849932, 4723915].
Each of alpha-NeuNAc-(2->3)-beta-D-Gal-(1->3)-beta-D-GalNAc-(1->4)-[alpha-NeuNAc-(2->3)]-beta-D-Gal-(1->4)-beta-D-Glc-(1<->1')-Cer, ganglioside GT1b, alpha-N-acetylneuraminosyl-(2->3)-beta-D-galactosyl-(1->3)-N-acetyl-beta-D-galactosaminyl-(1->4)-beta-D-galactosyl-(1->4)-beta-D-glucosyl-(1<->1')-ceramide(1-) is consumed under control of ST8SIA1 [PMID 8706663].
alpha-N-acetylneuraminosyl-(2->3)-[beta-D-galactosyl-(1->3)-N-acetyl-beta-D-galactosaminyl-(1->4)]-beta-D-galactosyl-(1->4)-beta-D-glucosyl-(1<->1')-N-acylsphingosine is consumed under control of ST3GAL2 [PMID 8920913, 9266697]; ST3GAL3 [PMID 22735313].
N-acetyl-beta-D-galactosaminyl-(1->3)-alpha-D-galactosyl-(1->4)-beta-D-galactosyl-(1->4)-beta-D-glucosylceramide is consumed under control of B3GALT5 [PMID 10837462]; GBGT1 [PMID 10506200, 23255552].
alpha-D-galactosyl-(1->4)-beta-D-galactosyl-(1->4)-beta-D-glucosylceramide is consumed under control of B3GALNT1 [PMID 9582303, 10993897, 12023287].
beta-D-glucosyl-N-acylsphingosine is consumed under control of B4GALT6 [PMID 10320813, 23882130, 24498430, 33673027].
beta-D-Gal-(1->3)-beta-D-GalNAc-(1->4)-[alpha-Neu5Ac-(2->8)-alpha-Neu5Ac-(2->3)]-beta-D-Gal-(1->4)-beta-D-Glc-(1<->1')-Cer is consumed under control of ST3GAL3 [PMID 22735313].
Each of beta-D-GalNAc-(1->4)-[alpha-Neu5Ac-(2->3)]-beta-D-Gal-(1->4)-beta-D-Glc-(1<->1')-Cer, Ganglioside GD2 (d18:1/24:0) is consumed under control of B3GALT4 [PMID 21519903].
N-acylsphingosine is consumed under control of UGCG [PMID 8643456, 14662772, 15799713, 23290777].
GDP-beta-L-fucose(2-) is consumed under control of FUT1 [PMID 2118655, 7876235, 9226185, 9299444, 18685093]; FUT2 [PMID 804484, 2118655, 6588382, 7876235, 7912436, 9219535 and 3 more].
UDP-N-acetyl-alpha-D-glucosamine(2-) is consumed under control of B3GNT2 [PMID 9405606, 9417100, 9892646, 10747980, 11042166, 11283017 and 9 more]; B3GNT5 [PMID 9417100, 11042166, 11283017, 11821425, 15486459, 15560372 and 3 more].
CMP-N-acetyl-beta-neuraminate(2-) is consumed under control of ST3GAL2 [PMID 7901202, 8027041, 8288606, 8333853, 8611500, 8920913 and 9 more]; ST3GAL3 [PMID 1606358, 8288606, 8333853, 8611500, 8920913, 9822625 and 13 more]; ST3GAL4 [PMID 7901202, 8288606, 8333853, 8611500, 8920913, 9822625 and 6 more]; ST3GAL5 [PMID 3064817, 8333853, 8611500, 8920913, 9822625, 10206952 and 7 more]; ST3GAL6 [PMID 8288606, 8333853, 8611500, 8920913, 9822625, 10206952 and 4 more]; ST6GAL1 [PMID 849932, 2373995, 4723915, 8027041, 12235148, 12603328 and 6 more]; ST8SIA1 [PMID 1606358, 7559389, 7937974, 8058740, 8195250, 8631981 and 4 more]; ST8SIA2, ST8SIA3 [PMID 7559389, 8631981, 9199191, 9826427, 11279095].
UDP-alpha-D-glucose(2-) is consumed under control of UGCG [PMID 8643456].
beta-D-Galp-(1->3)-beta-D-GalpNAc-(1->3)-alpha-D-Galp-(1->4)-beta-D-Galp-(1->4)-beta-D-Glcp-(1<->1')-Cer is consumed under control of FUT1, FUT2 [PMID 18685093]; ST3GAL2 [PMID 9266697, 12716912].
N-acetyl-beta-D-galactosaminyl-(1->3)-beta-D-galactosyl-(1->4)-beta-D-glucosylceramide is consumed under control of B3GALT1 [PMID 9582303]; B3GALT5 [PMID 3349045]; B4GALT1 [PMID 9857011]; B4GALT3 [PMID 9405390]; B4GALT4 [PMID 9792633].
beta-D-galactosyl-(1->4)-N-acetyl-beta-D-galactosaminyl-(1->3)-beta-D-galactosyl-(1->4)-beta-D-glucosylceramide is consumed under control of B3GNT2 [PMID 9892646]; ST3GAL4 [PMID 7901202]; ST3GAL6 [PMID 10206952]; ST6GAL1, ST8SIA2, ST8SIA3.
UDP-alpha-D-galactose(2-) is consumed under control of A4GALT [PMID 10747952, 10748143, 11896312, 12888565]; B3GALT1 [PMID 9582303, 10212226, 12222957]; B3GALT4 [PMID 1606358, 9312075, 9582303, 10212226, 12222957, 21519903]; B3GALT5 [PMID 3349045, 9582303, 10212226, 10837462, 12222957]; B4GALT1 [PMID 806951, 1714903, 9597550, 9857011, 10935626, 11419947 and 7 more]; B4GALT2, B4GALT3 [PMID 1714903, 9405390, 9597550, 11588157, 11901181, 15939404 and 1 more]; B4GALT4 [PMID 1714903, 9597550, 9792633, 11588157, 11901181, 15939404 and 2 more]; B4GALT6 [PMID 1714903, 9435216, 9597550, 10320813, 11588157, 11901181 and 5 more].
UDP-N-acetyl-alpha-D-galactosamine(2-) is consumed under control of B3GALNT1 [PMID 10993897, 12023287]; B4GALNT1 [PMID 1601877, 1606358, 7961890]; GBGT1 [PMID 23255552].
ganglioside GD3(2-) is consumed under control of B4GALNT1 [PMID 1601877]; ST8SIA1 [PMID 8631981].
alpha-N-acetylneuraminyl-(2->8)-alpha-N-acetylneuraminyl-(2->8)-alpha-N-acetylneuraminyl-(2->3)-beta-D-galactosyl-(1->4)-beta-D-glucosyl-(1<->1)-ceramide(3-) is consumed under control of B4GALNT1 [PMID 1606358].
beta-Gal-(1->3)-beta-GalNAc-(1->4)-[alpha-Neu5Ac-(2->8)-alpha-Neu5Ac-(2->8)-alpha-Neu5Ac-(2->3)]-beta-Gal-(1->4)-beta-Glc-(1<->1')-Cer is consumed under control of ST3GAL3 [PMID 1606358].
N-acetyl-beta-D-galactosaminyl-(1->4)-beta-D-galactosyl-(1->4)-beta-D-glucosyl-(1<->1')-Cer is consumed under control of B3GALT4 [PMID 9312075].
GQ1c is used to produce alpha-Neu5Ac-(2->8)-alpha-Neu5Ac-(2->3)-beta-Gal-(1->3)-beta-GalNAc-(1->4)-[alpha-Neu5Ac-(2->8)-alpha-Neu5Ac-(2->8)-alpha-Neu5Ac-(2->3)]-beta-Gal-(1->4)-beta-Glc-Cer(5-), cytidine 5'-monophosphate(2-).
a ganglioside GA1 is used to produce alpha-N-acetylneuraminosyl-(2->3)-beta-D-galactosyl-(1->3)-N-acetyl-beta-D-galactosaminyl-(1->4)-beta-D-galactosyl-(1->4)-beta-D-glucosyl-(1<->1')-ceramide(1-), cytidine 5'-monophosphate(2-).
N-acetyl-beta-D-galactosaminyl-(1->4)-[N-acetyl-alpha-neuraminosyl-(2->8)-N-acetyl-alpha-neuraminosyl-(2->8)-N-acetyl-alpha-neuraminosyl-(2->3)]-beta-D-galactosyl-(1->4)-beta-D-glucosyl-(1<->1')-ceramide(3-) is used to produce UDP(3-), beta-Gal-(1->3)-beta-GalNAc-(1->4)-[alpha-Neu5Ac-(2->8)-alpha-Neu5Ac-(2->8)-alpha-Neu5Ac-(2->3)]-beta-Gal-(1->4)-beta-Glc-(1<->1')-Cer.
alpha-N-acetylneuraminyl-(2->3)-beta-D-galactosyl-(1->4)-beta-D-glucosyl-(1<->1')-ceramide is used to produce UDP(3-), beta-D-GalNAc-(1->4)-[alpha-Neu5Ac-(2->3)]-beta-D-Gal-(1->4)-beta-D-Glc-(1<->1')-Cer, cytidine 5'-monophosphate(2-), ganglioside GD3(2-).
N-acetyl-beta-D-glucosaminyl-(1->3)-beta-D-galactosyl-(1->4)-N-acetyl-beta-D-glucosaminyl-(1->3)-beta-D-galactosyl-(1->4)-beta-D-glucosylceramide is used to produce UDP(3-).
beta-D-Gal-(1->3)-beta-D-GlcNAc-(1->3)-beta-D-Gal-(1->4)-beta-D-Glc-(1<->1')-Cer is used to produce cytidine 5'-monophosphate(2-).
beta-D-galactosyl-(1->4)-beta-D-glucosyl-(1<->1)-N-acylsphingosine is used to produce N-acetyl-beta-D-galactosaminyl-(1->3)-beta-D-galactosyl-(1->4)-beta-D-glucosylceramide, N-acetyl-beta-D-galactosaminyl-(1->4)-beta-D-galactosyl-(1->4)-beta-D-glucosyl-(1<->1')-Cer, alpha-N-acetylneuraminosyl-(2->6)-beta-D-galactosyl-(1->4)-beta-D-glucosylceramide, alpha-N-acetylneuraminyl-(2->3)-beta-D-galactosyl-(1->4)-beta-D-glucosyl-(1<->1')-ceramide; alpha-D-galactosyl-(1->4)-beta-D-galactosyl-(1->4)-beta-D-glucosylceramide [PMID 10748143, 12888565]; UDP(3-) [PMID 1601877, 7890749, 10748143, 11018043, 11283017, 12888565 and 3 more]; cytidine 5'-monophosphate(2-) [PMID 9822625, 10764824, 11030748, 16934889, 23290777, 34917767 and 1 more].
alpha-NeuNAc-(2->3)-beta-D-Gal-(1->3)-beta-D-GalNAc-(1->4)-[alpha-NeuNAc-(2->3)]-beta-D-Gal-(1->4)-beta-D-Glc-(1<->1')-Cer is used to produce alpha-Neu5Ac-(2->8)-alpha-Neu5Ac-(2->3)-beta-Gal-(1->3)-beta-GalNAc-(1->4)-[alpha-Neu5Ac-(2->3)]-beta-Gal-(1->4)-beta-Glc-(1<->1')-Cer, cytidine 5'-monophosphate(2-).
alpha-N-acetylneuraminosyl-(2->3)-[beta-D-galactosyl-(1->3)-N-acetyl-beta-D-galactosaminyl-(1->4)]-beta-D-galactosyl-(1->4)-beta-D-glucosyl-(1<->1')-N-acylsphingosine is used to produce alpha-NeuNAc-(2->3)-beta-D-Gal-(1->3)-beta-D-GalNAc-(1->4)-[alpha-NeuNAc-(2->3)]-beta-D-Gal-(1->4)-beta-D-Glc-(1<->1')-Cer; cytidine 5'-monophosphate(2-) [PMID 9266697].
N-acetyl-beta-D-galactosaminyl-(1->3)-alpha-D-galactosyl-(1->4)-beta-D-galactosyl-(1->4)-beta-D-glucosylceramide is used to produce N-acetyl-alpha-D-galactosaminyl-(1->3)-N-acetyl-beta-D-galactosaminyl-(1->3)-alpha-D-galactosyl-(1->4)-beta-D-galactosyl-(1->4)-beta-D-glucosylceramide, beta-D-Galp-(1->3)-beta-D-GalpNAc-(1->3)-alpha-D-Galp-(1->4)-beta-D-Galp-(1->4)-beta-D-Glcp-(1<->1')-Cer; UDP(3-) [PMID 10506200].
alpha-D-galactosyl-(1->4)-beta-D-galactosyl-(1->4)-beta-D-glucosylceramide is used to produce N-acetyl-beta-D-galactosaminyl-(1->3)-alpha-D-galactosyl-(1->4)-beta-D-galactosyl-(1->4)-beta-D-glucosylceramide; UDP(3-) [PMID 9582303, 10993897].
beta-D-glucosyl-N-acylsphingosine is used to produce UDP(3-), beta-D-galactosyl-(1->4)-beta-D-glucosyl-(1<->1)-N-acylsphingosine [PMID 23882130, 24498430, 33673027].
beta-D-Gal-(1->3)-beta-D-GalNAc-(1->4)-[alpha-Neu5Ac-(2->8)-alpha-Neu5Ac-(2->3)]-beta-D-Gal-(1->4)-beta-D-Glc-(1<->1')-Cer is used to produce cytidine 5'-monophosphate(2-) [PMID 9266697]; ganglioside GT1b.
beta-D-GalNAc-(1->4)-[alpha-Neu5Ac-(2->3)]-beta-D-Gal-(1->4)-beta-D-Glc-(1<->1')-Cer is used to produce UDP(3-), alpha-N-acetylneuraminosyl-(2->3)-[beta-D-galactosyl-(1->3)-N-acetyl-beta-D-galactosaminyl-(1->4)]-beta-D-galactosyl-(1->4)-beta-D-glucosyl-(1<->1')-N-acylsphingosine.
N-acylsphingosine is used to produce beta-D-glucosyl-N-acylsphingosine [PMID 8643456, 14662772, 15799713, 23290777]; UDP(3-) [PMID 423891, 8643456, 9125199, 14662772, 15799713, 23290777].
GDP-beta-L-fucose(2-) is used to produce alpha-L-Fuc-(1->2)-beta-D-Gal-(1->3)-beta-D-GalNAc-(1->3)-alpha-D-Gal-(1->4)-beta-D-Gal-(1->4)-beta-D-Glc-(1->1')-Cer.
UDP-N-acetyl-alpha-D-glucosamine(2-) is used to produce N-acetyl-beta-D-galactosaminyl-(1->3)-beta-D-galactosyl-(1->4)-beta-D-glucosylceramide, N-acetyl-beta-D-glucosaminyl-(1->3)-beta-D-galactosyl-(1->4)-N-acetyl-beta-D-glucosaminyl-(1->3)-beta-D-galactosyl-(1->4)-beta-D-glucosylceramide; UDP(3-) [PMID 1329093, 1702225, 1827260, 3740419, 4337336, 5063602 and 87 more].
CMP-N-acetyl-beta-neuraminate(2-) is used to produce GQ1c, MSGG, alpha-N-acetylneuraminosyl-(2->3)-beta-D-galactosyl-(1->3)-N-acetyl-beta-D-galactosaminyl-(1->4)-beta-D-galactosyl-(1->4)-beta-D-glucosyl-(1<->1')-ceramide(1-), alpha-N-acetylneuraminosyl-(2->6)-beta-D-galactosyl-(1->4)-beta-D-glucosylceramide, alpha-N-acetylneuraminyl-(2->3)-beta-D-galactosyl-(1->4)-beta-D-glucosyl-(1<->1')-ceramide, alpha-N-acetylneuraminyl-(2->8)-alpha-N-acetylneuraminyl-(2->8)-alpha-N-acetylneuraminyl-(2->3)-beta-D-galactosyl-(1->4)-beta-D-glucosyl-(1<->1)-ceramide(3-), alpha-Neu5Ac-(2->8)-alpha-Neu5Ac-(2->3)-beta-Gal-(1->3)-beta-GalNAc-(1->4)-[alpha-Neu5Ac-(2->8)-alpha-Neu5Ac-(2->3)]-beta-Gal-(1->4)-beta-Glc-(1<->1')-Cer(4-), alpha-Neu5Ac-(2->8)-alpha-Neu5Ac-(2->3)-beta-Gal-(1->3)-beta-GalNAc-(1->4)-[alpha-Neu5Ac-(2->8)-alpha-Neu5Ac-(2->8)-alpha-Neu5Ac-(2->3)]-beta-Gal-(1->4)-beta-Glc-Cer(5-), alpha-NeuNAc-(2->3)-beta-D-Gal-(1->3)-beta-D-GalNAc-(1->4)-[alpha-NeuNAc-(2->3)]-beta-D-Gal-(1->4)-beta-D-Glc-(1<->1')-Cer, ganglioside GD3(2-), ganglioside GT1b; alpha-Neu5Ac-(2->8)-alpha-Neu5Ac-(2->3)-beta-Gal-(1->3)-beta-GalNAc-(1->4)-[alpha-Neu5Ac-(2->3)]-beta-Gal-(1->4)-beta-Glc-(1<->1')-Cer, alpha-Neu5Ac-(2->8)-alpha-Neu5Ac-(2->3)-beta-Gal-(1->3)-beta-GalNAc-(1->4)-beta-Gal-(1->4)-beta-Glc-(1<->1')-Cer [PMID 9199191]; alpha-Neup5NAc-(2->3)-beta-D-Galp-(1->4)-beta-D-GlcpNAc-(1->3)-beta-D-Galp-(1->4)-beta-D-Glcp-(1<->1')-Cer [PMID 10206952]; cytidine 5'-monophosphate(2-) [PMID 2373995, 7559389, 7901202, 8027041, 8288606, 8333853 and 36 more].

Genes (26): A4GALT, B3GALNT1, B3GALT1, B3GALT4, B3GALT5, B3GNT2, B3GNT5, B4GALNT1, B4GALT1, B4GALT2, B4GALT3, B4GALT4, B4GALT6, FUT1, FUT2, GBGT1, ST3GAL2, ST3GAL3, ST3GAL4, ST3GAL5, ST3GAL6, ST6GAL1, ST8SIA1, ST8SIA2, ST8SIA3, UGCG
Small molecules (42): CMP-N-acetyl-beta-neuraminate(2-); GDP-beta-L-fucose(2-); GQ1c; Ganglioside GD2 (d18:1/24:0); MSGG; N-acetyl-alpha-D-galactosaminyl-(1->3)-N-acetyl-beta-D-galactosaminyl-(1->3)-alpha-D-galactosyl-(1->4)-beta-D-galactosyl-(1->4)-beta-D-glucosylceramide; N-acetyl-beta-D-galactosaminyl-(1->3)-alpha-D-galactosyl-(1->4)-beta-D-galactosyl-(1->4)-beta-D-glucosylceramide; N-acetyl-beta-D-galactosaminyl-(1->3)-beta-D-galactosyl-(1->4)-beta-D-glucosylceramide; N-acetyl-beta-D-galactosaminyl-(1->4)-[N-acetyl-alpha-neuraminosyl-(2->8)-N-acetyl-alpha-neuraminosyl-(2->8)-N-acetyl-alpha-neuraminosyl-(2->3)]-beta-D-galactosyl-(1->4)-beta-D-glucosyl-(1<->1')-ceramide(3-); N-acetyl-beta-D-galactosaminyl-(1->4)-beta-D-galactosyl-(1->4)-beta-D-glucosyl-(1<->1')-Cer; N-acetyl-beta-D-glucosaminyl-(1->3)-beta-D-galactosyl-(1->4)-N-acetyl-beta-D-glucosaminyl-(1->3)-beta-D-galactosyl-(1->4)-beta-D-glucosylceramide; N-acylsphingosine; UDP(3-); UDP-N-acetyl-alpha-D-galactosamine(2-); UDP-N-acetyl-alpha-D-glucosamine(2-); UDP-alpha-D-galactose(2-); UDP-alpha-D-glucose(2-); a ganglioside GA1; alpha-D-galactosyl-(1->4)-beta-D-galactosyl-(1->4)-beta-D-glucosylceramide; alpha-L-Fuc-(1->2)-beta-D-Gal-(1->3)-beta-D-GalNAc-(1->3)-alpha-D-Gal-(1->4)-beta-D-Gal-(1->4)-beta-D-Glc-(1->1')-Cer; alpha-N-acetylneuraminosyl-(2->3)-[beta-D-galactosyl-(1->3)-N-acetyl-beta-D-galactosaminyl-(1->4)]-beta-D-galactosyl-(1->4)-beta-D-glucosyl-(1<->1')-N-acylsphingosine; alpha-N-acetylneuraminosyl-(2->3)-beta-D-galactosyl-(1->3)-N-acetyl-beta-D-galactosaminyl-(1->4)-beta-D-galactosyl-(1->4)-beta-D-glucosyl-(1<->1')-ceramide(1-); alpha-N-acetylneuraminosyl-(2->6)-beta-D-galactosyl-(1->4)-beta-D-glucosylceramide; alpha-N-acetylneuraminyl-(2->3)-beta-D-galactosyl-(1->4)-beta-D-glucosyl-(1<->1')-ceramide; alpha-N-acetylneuraminyl-(2->8)-alpha-N-acetylneuraminyl-(2->8)-alpha-N-acetylneuraminyl-(2->3)-beta-D-galactosyl-(1->4)-beta-D-glucosyl-(1<->1)-ceramide(3-); alpha-Neu5Ac-(2->8)-alpha-Neu5Ac-(2->3)-beta-Gal-(1->3)-beta-GalNAc-(1->4)-[alpha-Neu5Ac-(2->3)]-beta-Gal-(1->4)-beta-Glc-(1<->1')-Cer; alpha-Neu5Ac-(2->8)-alpha-Neu5Ac-(2->3)-beta-Gal-(1->3)-beta-GalNAc-(1->4)-[alpha-Neu5Ac-(2->8)-alpha-Neu5Ac-(2->3)]-beta-Gal-(1->4)-beta-Glc-(1<->1')-Cer(4-); alpha-Neu5Ac-(2->8)-alpha-Neu5Ac-(2->3)-beta-Gal-(1->3)-beta-GalNAc-(1->4)-[alpha-Neu5Ac-(2->8)-alpha-Neu5Ac-(2->8)-alpha-Neu5Ac-(2->3)]-beta-Gal-(1->4)-beta-Glc-Cer(5-); alpha-Neu5Ac-(2->8)-alpha-Neu5Ac-(2->3)-beta-Gal-(1->3)-beta-GalNAc-(1->4)-beta-Gal-(1->4)-beta-Glc-(1<->1')-Cer; alpha-NeuNAc-(2->3)-beta-D-Gal-(1->3)-beta-D-GalNAc-(1->4)-[alpha-NeuNAc-(2->3)]-beta-D-Gal-(1->4)-beta-D-Glc-(1<->1')-Cer; alpha-Neup5NAc-(2->3)-beta-D-Galp-(1->4)-beta-D-GlcpNAc-(1->3)-beta-D-Galp-(1->4)-beta-D-Glcp-(1<->1')-Cer; beta-D-Gal-(1->3)-beta-D-GalNAc-(1->4)-[alpha-Neu5Ac-(2->8)-alpha-Neu5Ac-(2->3)]-beta-D-Gal-(1->4)-beta-D-Glc-(1<->1')-Cer; beta-D-Gal-(1->3)-beta-D-GlcNAc-(1->3)-beta-D-Gal-(1->4)-beta-D-Glc-(1<->1')-Cer; beta-D-GalNAc-(1->4)-[alpha-Neu5Ac-(2->3)]-beta-D-Gal-(1->4)-beta-D-Glc-(1<->1')-Cer; beta-D-Galp-(1->3)-beta-D-GalpNAc-(1->3)-alpha-D-Galp-(1->4)-beta-D-Galp-(1->4)-beta-D-Glcp-(1<->1')-Cer; beta-D-galactosyl-(1->4)-N-acetyl-beta-D-galactosaminyl-(1->3)-beta-D-galactosyl-(1->4)-beta-D-glucosylceramide; beta-D-galactosyl-(1->4)-beta-D-glucosyl-(1<->1)-N-acylsphingosine; beta-D-glucosyl-N-acylsphingosine; beta-Gal-(1->3)-beta-GalNAc-(1->4)-[alpha-Neu5Ac-(2->8)-alpha-Neu5Ac-(2->8)-alpha-Neu5Ac-(2->3)]-beta-Gal-(1->4)-beta-Glc-(1<->1')-Cer; cytidine 5'-monophosphate(2-); ganglioside GD3(2-); ganglioside GT1b

Pathway: superpathway of glycosphingolipids biosynthesis